Receptor: IL17RA
Organism: Homo sapiens
Protein name: Interleukin-17 receptor A

Ligands in cell-cell communication lists:
- IL17A (Interleukin-17A): listed by Baccin 2019 (via LIANA), CellTalkDB, ConnectomeDB2025, Guide to Pharmacology (via LIANA), HPMR (via LIANA), Kirouac 2010 (via LIANA), LRdb, NicheNet v1, NicheNet v2, OmniPath ligrecextra, Pavlicev 2017, Qiao 2014, Ramilowski 2015, connectomeDB2020, iTALK; secreted ligand; literature supported; stimulation; cytokine; PMID 9367539, 18684971, 11058597, 36260993, 28827714, 23695682, 35863378, 33961781, 17911633, 19838198
- IL17F (Interleukin-17F): listed by Baccin 2019 (via LIANA), CellTalkDB, ConnectomeDB2025, EMBRACE (via LIANA), Guide to Pharmacology (via LIANA), LRdb, NicheNet v1, NicheNet v2, OmniPath ligrecextra, Qiao 2014, Ramilowski 2015, connectomeDB2020, iTALK; secreted ligand; literature supported; stimulation; cytokine; PMID 18684971, 28827714, 19838198
- IL17C (Interleukin-17C): listed by ConnectomeDB2025, Guide to Pharmacology (via LIANA), NicheNet v1, NicheNet v2, OmniPath ligrecextra, connectomeDB2020; secreted ligand; stimulation; PMID 21993848
- IL25 (Interleukin-25): listed by ConnectomeDB2025, Guide to Pharmacology (via LIANA), NicheNet v1, NicheNet v2, OmniPath ligrecextra, Qiao 2014; stimulation; PMID 11058597, 19838198
- IL17B (Interleukin-17B): listed by Guide to Pharmacology (via LIANA), OmniPath ligrecextra; stimulation
- Calcium: listed by MetaLinksDB; metabolite binding; score 800
- D-Mannose: listed by MetaLinksDB; metabolite binding; score 800
- L-Fucose: listed by MetaLinksDB; metabolite binding; score 800
- interleukin 17 (IL17): listed by Kirouac 2010